Pathway: N(7)-methylguanine-tRNA biosynthesis
Organism: Streptococcus pyogenes serotype M2 (strain MGAS10270)

Class: tRNA modification

Member: tRNA (guanine-N(7)-)-methyltransferase, gene trmB (MGAS10270_Spy1535), UniProt Q1JFF9, EC 2.1.1.33
  guanosine(46) in tRNA + S-adenosyl-L-methionine = N(7)-methylguanosine(46) in tRNA + S-adenosyl-L-homocysteine [RHEA:42708]
  Evidence for the pathway: by sequence model
